Causal activity model. Organism: Mus musculus.

1. activity of Ormdl1 [PMID 37316542]
   is causally upstream of or within inflammatory response

2. activity of Ormdl2 [PMID 37316542]
   is causally upstream of or within inflammatory response [PMID 37316542]

3. activity of Ormdl3 [PMID 37316542]
   is causally upstream of or within inflammatory response [PMID 37316542]

4. activity of Ormdl1 [PMID 37316542]
   is causally upstream of or within mast cell activation [PMID 37316542]

5. activity of Ormdl2 [PMID 37316542]
   is causally upstream of or within mast cell activation [PMID 37316542]

6. activity of Ormdl3 [PMID 37316542]
   is causally upstream of or within mast cell activation [PMID 37316542]

Gene products: Ormdl1, Ormdl2, Ormdl3

Model: Ormdl1, Ormdl2, Ormdl3 mouse PMID:37316542